Caption: Aspects of the methionine and homocysteine metabolic cycle, showing the and transsulfuration pathway in red. SAH, S-adenosylhomocysteine; MetS, methionine synthase. Note that not all associated reactions are shown
Paper: Do Human Endogenous Retroviruses Contribute to Multiple Sclerosis, and if So, How?. Gerwyn Morris, et al. Mol Neurobiol. 2019;56(4):2590-2605. PMC6459794, Fig. 2
Pathway figure: Aspects of the methionine and homocysteine metabolic cycle, showing the and transsulfuration pathway in red
